Complex: Retromer complex, VPS26A variant
Organism: Homo sapiens
Complex Portal accession: CPX-7842
Also called: Cargo-selective complex; CSC complex
Assembly: Heterotrimer

Mediates the recycling of transmembrane proteins from endosomes to the trans-Golgi network. Functions in endosomal membrane protein sorting and transport for endosome-to-Golgi retrieval.

Properties: VPS35 is an extended alpha-solenoid that binds VPS26 and VPS29 at its amino- and carboxy-terminal ends respectively

Gene Ontology: endocytic recycling (GO:0032456); endosome membrane (GO:0010008); retromer, cargo-selective complex (GO:0030906)

Components:
VPS26A (Vacuolar protein sorting-associated protein 26A, UniProt O75436), 1 copy
VPS35 (Vacuolar protein sorting-associated protein 35, UniProt Q96QK1), 1 copy
VPS29 (Vacuolar protein sorting-associated protein 29, UniProt Q9UBQ0), 1 copy

Reactome: R-HSA-3247737
PDB structures: 2r17
Evidence: physical interaction evidence used in manual assertion (ECO:0000353); intact:EBI-9979409
References: PMID 17891154, PMID 11102511, PMID 30072228